Organism: Carassius auratus (Goldfish)

Member: Cytochrome c oxidase subunit 1, gene mt-co1, UniProt O78681, EC 7.1.1.9
  4 Fe(II)-[cytochrome c] + O2 + 8 H(+)(in) => 4 Fe(III)-[cytochrome c] + 2 H2O + 4 H(+)(out) [RHEA:11436]
  Cofactors: heme, Cu cation
  Location: Mitochondrion inner membrane; Multi-pass membrane protein
  Function: Component of the cytochrome c oxidase, the last enzyme in the mitochondrial electron transport chain which drives oxidative phosphorylation. The respiratory chain contains 3 multisubunit complexes succinate dehydrogenase (complex II, CII), ubiquinol-cytochrome c oxidoreductase (cytochrome b-c1 complex, complex III, CIII) and cytochrome c oxidase (complex IV, CIV), that cooperate to transfer electrons derived from NADH and succinate to molecular oxygen, creating an electrochemical gradient over the inner membrane that drives transmembrane transport and the ATP synthase. Cytochrome c oxidase is the component of the respiratory chain that catalyzes the reduction of oxygen to water. Electrons originating from reduced cytochrome c in the intermembrane space (IMS) are transferred via the dinuclear copper A center (CU(A)) of subunit 2 and heme A of subunit 1 to the active site in subunit 1, a binuclear center (BNC) formed by heme A3 and copper B (CU(B)). The BNC reduces molecular oxygen to 2 water molecules using 4 electrons from cytochrome c in the IMS and 4 protons from the mitochondrial matrix.
  Evidence for the pathway: by similarity

Pathway: oxidative phosphorylation (energy metabolism) in Carassius auratus (Goldfish).
